# ESR2-NCOA5 complex

Organism: Homo sapiens
Source: CORUM
Cell line: in vitro
Purification: gst pull down
Reference: PMID 11113208

Formation of the ESR2-NCOA5 complex is greatly enhanced in the presence of ligand (E2).

Subunits (2):
- ESR2 (estrogen receptor 2): Estrogen receptor beta
- NCOA5 (nuclear receptor coactivator 5): Nuclear receptor coactivator 5

Synonyms: ESR2-CIA complex
Functions: nucleus; response to estradiol; cellular response to hormone stimulus
Drugs: Using GST-pulldown experiments, it was shown that estradiol (E2) increases the formation of the ESR2-NCOA5 complex (PMID: 11113208).
